SCAMP3: innate immunity interactions
Curated in InnateDB. Organism: Homo sapiens.

- Complex of 28 interactors (physical association). anti tag coimmunoprecipitation, epithelial cell, embryonic kidney cell line, PMID 21903422